Autosomal Dominant Parkinsonism
Organism: Homo sapiens
Source: DisGeNet, disease

Members (27):
ALDH1A1, ALDH1A2, ATP13A2, ATP1A3, DCTN1, DDC, DRD2, GBA1, GDNF, GSR, HTRA2, LRRK2, MAPT, NGF, PARK7, PARP1, PDYN, PINK1, POLG, PRKCD, PRKN, PRKRA, PRL, SLC18A2, SLC30A10, SNCA, TH